SEED subsystem: mcm5s2U biosynthesis in tRNA

Functional roles, each with the reactions it catalyses.

Cysteine desulfurase (EC 2.8.1.7)
  rxn09310: ATP + L-Tyrosine + L-Cysteine + 1-deoxy-D-xylulose5-phosphate => H2O + CO2 + PPi + AMP + L-Alanine + H+ + 4-Methyl-5--2-phosphoethyl-thiazole + 4-Hydroxy-benzylalcohol

Class: RNA Metabolism > RNA processing and modification